Pathway figure: Synthesis of DNA precursors in the cytosol and mitochondria
Paper: Synthesis of Mitochondrial DNA Precursors during Myogenesis, an Analysis in Purified C2C12 Myotubes. Miriam Frangini, et al. J Biol Chem. 2013 Feb 22;288(8):5624-5635. PMC3581417, F1
Candidate Homo sapiens genes, from OCR of the figure and alias matching: TK1, DCK, TK2, SAMHD1

Caption: Synthesis of DNA precursors in the cytosol and mitochondria. The synthesis of dNTPs occurs by two pathways, ribonucleotide reductase-dependent de novo synthesis in the cytosol and salvage of deoxynucleosides, performed by two parallel sets of kinases in the cytosol and in mitochondria. Ribonucleotide reductase changes its subunit composition during S-phase (R1/R2) and outside S-phase or in non-dividing/differentiated cells (R1/p53R2). The first step of the salvage pathway is catalyzed by deoxynucleoside kinases TK1 and deoxycytidine kinase in the cytosol and TK2 and dGK in mitochondria. The R2 subunit of ribonucleotide reductase and TK1 appear at the beginning of S-phase and are degraded before completion of mitosis. Several catabolic activities participate in the regulation of the pools. The catabolic activity of 5′-nucleotidases (5′-NT) counteracts the irreversible reaction catalyzed by deoxynucleoside kinases creating regulatory “substrate cycles” both in the cytosol and mitochondria. The newly discovered deoxynucleotide triphosphohydrolase SAMHD1 converts dNTPs to deoxynucleosides (). dNTPs move freely across the nuclear envelope creating a single pool of cytosolic and nuclear dNTPs, separated from mt dNTP pools by the impermeable mt inner membrane. Protein carriers in this membrane (double-headed arrows) establish a bidirectional communication between the two pools. The dNTPs are used in the nucleus and in mitochondria for DNA replication and repair.
